CFAP276 (Homo sapiens): relations recorded in Comparative Toxicogenomics Database

CFAP276 is affected by Aflatoxin B2 alpha [PMID 30157460]; Resveratrol [PMID 23557933]; benzo[a]pyrene [PMID 27901495]; tebuconazole [PMID 30458266].